# Shikimate dehydrogenase (NADP(+)) (gene AROE, UniProt A5UMF6, HMDBP12931); also called SDH

Organism: Methanobrevibacter smithii ATCC 35061
EC: 1.1.1.25
Specific function: Involved in the biosynthesis of the chorismate, which leads to the biosynthesis of aromatic amino acids. Catalyzes the reversible NADPH linked reduction of 3-dehydroshikimate (DHSA) to yield shikimate (SA).
Domains: Shikimate_DH (PF01488), Shikimate_dh_N (PF08501), SDH_C (PF18317)

## Pathways
Biosynthesis of amino acids (map01230); Biosynthesis of secondary metabolites (map01110); chorismate biosynthesis; Phenylalanine, tyrosine and tryptophan biosynthesis (map00400)

## Associated metabolites
D-Erythrose

## Gene Ontology
Biological process: cellular amino acid biosynthetic process; aromatic amino acid family biosynthetic process; chorismate biosynthetic process; shikimate metabolic process
Molecular function: NADP binding; shikimate 3-dehydrogenase (NADP+) activity

## References
PMID 17563350